MNXR205970: reaction in the MetaNetX namespace

Reaction: 3 H(+) + octadecanoate + sn-glycerol 3-phosphate = LysoPA(18:0/0:0) + H2O
Mass and charge balanced.
Compounds:
- H(+) (MNXM1; mnx:PROTON), H, charge 1, SMILES [H+]
- octadecanoate (MNXM236; chebi:25629), C18H35O2, charge -1, SMILES CCCCCCCCCCCCCCCCCC(=O)[O-]
- sn-glycerol 3-phosphate (MNXM66; chebi:57597), C3H7O6P, charge -2, SMILES O=P([O-])([O-])OC[C@H](O)CO
- LysoPA(18:0/0:0) (MNXM734213; chebi:170124), C21H43O7P, charge 0, SMILES CCCCCCCCCCCCCCCCCC(=O)OCC(O)COP(=O)(O)O
- H2O (WATER; mnx:WATER), H2O, charge 0, SMILES [H]O[H]

The same reaction in each source database:
- VMH LPLIPAL1A180: Water + 1-octadecanoyl-sn-glycerol 3-phosphate => h + octadecanoate (n-C18:0) + Glycerol 3-phosphate
